A drug group

Class:
- Antidiabetic agent
- DG01685  Insulin sensitizer

Name of this drug group: PPAR gamma agonist
KEGG drug group DG01795

Members:
- Thiazolidinedione type PPAR agonist
- D00395  Troglitazone (JAN/USAN/INN)
- DG00116  Rosiglitazone
- D08491  Rosiglitazone (INN)
- D00596  Rosiglitazone maleate (JAN/USP)
- DG00117  Pioglitazone
- D08378  Pioglitazone (INN)
- D00945  Pioglitazone hydrochloride (JP18/USP)  <JP/US>
- D11923  Lobeglitazone (INN)
- DG03060  Leriglitazone
- D11603  Leriglitazone (USAN/INN)
- D11604  Leriglitazone hydrochloride (USAN)
- D03493  Ciglitazone (USAN/INN)
- D03653  Darglitazone sodium (USAN)
- D03941  Edaglitazone sodium (USAN)
- D03996  Englitazone sodium (USAN)
- D05150  Netoglitazone (USAN/INN)
- D05739  Rivoglitazone (USAN/INN)
- Non-thiazolidinedione type PPAR agonist
- D12484  Carfloglitazar (INN)
- D01274  Tesaglitazar (JAN/USAN/INN)
- D01971  Reglitazar (JAN/INN)
- D04132  Farglitazar (USAN/INN)
- D05091  Muraglitazar (USAN/INN)
- D05397  Peliglitazar (USAN)
- D06647  Sodelglitazar (USAN)
- D08845  Aleglitazar (USAN)
- D08949  Naveglitazar (USAN/INN)
- D09350  Indeglitazar (USAN)
- D09579  Arhalofenate (USAN/INN)
